Type 1 helper T cells
Organism: Homo sapiens
Source: CellTypist, cell subtype

Members (10):
ANXA1, CCL5, CEBPB, CXCR3, DNAJA4, DUSP2, JUND, KLRB1, RGCC, TBX21